# Psilocybin biosynthesis, tryptophan => psilocybin
KEGG module M00962
Class: Pathway modules > Biosynthesis of other secondary metabolites > Biosynthesis of phytochemical compounds

## Reaction steps
(1) L-Tryptophan => Tryptamine. L-Tryptophan <=> Tryptamine + CO2 (R00685, EC 4.1.1.105, 4.1.1.28); catalysed by L-tryptophan decarboxylase (PSID, K22433).
(2) Tryptamine => 4-Hydroxytryptamine. Tryptamine + Reduced acceptor + Oxygen <=> 4-Hydroxytryptamine + Acceptor + H2O (R11912, EC 1.14.99.59); catalysed by tryptamine 4-monooxygenase (PSIH, K22434).
(3) 4-Hydroxytryptamine => Norbaeocystin. ATP + 4-Hydroxytryptamine <=> ADP + Norbaeocystin (R11933, EC 2.7.1.222); catalysed by 4-hydroxytryptamine kinase (PSIK, K22435).
(4) Norbaeocystin => Baeocystin. S-Adenosyl-L-methionine + Norbaeocystin <=> S-Adenosyl-L-homocysteine + Baeocystin (R11935, EC 2.1.1.345); catalysed by psilocybin synthase (PSIM, K22436).
(5) Baeocystin => Psilocybin. S-Adenosyl-L-methionine + Baeocystin <=> S-Adenosyl-L-homocysteine + Psilocybin (R11936, EC 2.1.1.345); catalysed by psilocybin synthase (PSIM, K22436).
(6) Psilocybin => Psilocin. Psilocybin <=> Psilocin (R12142).
(7) Psilocin => Psilocybin. ATP + Psilocin <=> ADP + Psilocybin (R08480, EC 2.7.1.222); catalysed by 4-hydroxytryptamine kinase (PSIK, K22435).

## Required orthologs, block by block
(1) L-tryptophan decarboxylase (PSID, K22433)
(2) tryptamine 4-monooxygenase (PSIH, K22434)
(3) 4-hydroxytryptamine kinase (PSIK, K22435)
(4) psilocybin synthase (PSIM, K22436)

## Logical definition
K22433 K22434 K22435 K22436

## Organisms with the complete set
  1 genomes: Fungi 1
  Including Psilocybe cubensis (magic mushroom)

## Pathways
  Indole alkaloid biosynthesis (map00901)
  Metabolic pathways (map01100)
  Biosynthesis of secondary metabolites (map01110)

## References
  Fricke J et al. Enzymatic Synthesis of Psilocybin. Angew Chem Int Ed Engl 56:12352-12355 (2017) doi:10.1002/anie.201705489
